DSP: innate immunity interactions
Curated in InnateDB. Organism: Homo sapiens.

- DLX3 interacts with DSP (physical association; DSP dna). chromatin immunoprecipitation assay, epidermal cell, foreskin keratinocyte cell line, PMID 28186503
- DSP interacts with SFTPA1 (physical association). pull down, mature neutrophil, peripheral blood, PMID 21204009
- EED interacts with DSP (physical association). anti bait coimmunoprecipitation, epithelial cell, prostate gland, PMID 24457600; affinity chromatography technology, PMID 24457600